# 2 Atrazine + Oxygen <=> 2 Deisopropylatrazine + 2 Acetone
KEGG reaction R05564

[Equation]
2 Atrazine + Oxygen <=> 2 Deisopropylatrazine + 2 Acetone

[Compounds]
- Oxygen (C00007, O2)
- Acetone (C00207, C3H6O)
- Atrazine (C06551, C8H14ClN5)
- Deisopropylatrazine (C06556, C5H8ClN5)

[Substrate-product pairs]
- Atrazine / Deisopropylatrazine (RC00444)
- Acetone / Atrazine (RC01425)

[Pathways]
- Atrazine degradation (map00791)
- Microbial metabolism in diverse environments (map01120)

[Enzymes]
- (EC 1.14.15.-)

[Comment]
- AtrA,ThcB,ThcC,ThcD
- Atrazine monooxygenase
